microRNA: hsa-miR-151a-5p
Species: Homo sapiens
Database: DIANA-TarBase

Experimentally supported targets (59):
- ACKR3 (atypical chemokine receptor 3)
- ADIPOR1 (adiponectin receptor 1)
- AMOTL2 (angiomotin like 2)
- ARFGEF2 (ARF guanine nucleotide exchange factor 2)
- ARL6IP4 (ARF like GTPase 6 interacting protein 4)
- BICD2 (BICD cargo adaptor 2)
- BLMH (bleomycin hydrolase)
- BMI1 (BMI1 proto-oncogene, polycomb ring finger)
- BNIP1 (BCL2 interacting protein 1)
- BRD4 (bromodomain containing 4)
- BTG1 (BTG anti-proliferation factor 1)
- CAPN15 (calpain 15)
- CDH11 (cadherin 11)
- CDK10 (cyclin dependent kinase 10)
- CSDE1 (cold shock domain containing E1)
- CTNNB1 (catenin beta 1)
- CXCL2 (C-X-C motif chemokine ligand 2)
- CYB5R3 (cytochrome b5 reductase 3)
- DHX15 (DEAH-box helicase 15)
- DUSP1 (dual specificity phosphatase 1)
- EPC1 (enhancer of polycomb 1)
- HSP90AB1 (heat shock protein 90 alpha family class B member 1)
- IQGAP1 (IQ motif containing GTPase activating protein 1)
- LAPTM5 (lysosomal protein transmembrane 5)
- MAP4 (microtubule associated protein 4)
- MICAL3 (microtubule associated monooxygenase, calponin and LIM domain containing 3)
- NAT1 (N-acetyltransferase 1)
- NCKIPSD (NCK interacting protein with SH3 domain)
- NFKBIZ (NFKB inhibitor zeta)
- NOL6 (nucleolar protein 6)
- NUFIP2 (nuclear FMR1 interacting protein 2)
- NXF1 (nuclear RNA export factor 1)
- OS9 (OS9 endoplasmic reticulum lectin)
- PRKD3 (protein kinase D3)
- PRRC2C (proline rich coiled-coil 2C)
- RAB40C (RAB40C, member RAS oncogene family)
- RAPGEF1 (Rap guanine nucleotide exchange factor 1)
- RBM4 (RNA binding motif protein 4)
- RC3H2 (ring finger and CCCH-type domains 2)
- RHOH (ras homolog family member H)
- RIC8A (RIC8 guanine nucleotide exchange factor A)
- RIPK2 (receptor interacting serine/threonine kinase 2)
- SCAF4 (SR-related CTD associated factor 4)
- SEC23IP (SEC23 interacting protein)
- SERBP1 (SERPINE1 mRNA binding protein 1)
- SERTAD2 (SERTA domain containing 2)
- SKP1 (S-phase kinase associated protein 1)
- SLCO5A1 (solute carrier organic anion transporter family member 5A1)
- SMYD1 (SET and MYND domain containing 1)
- SREBF2 (sterol regulatory element binding transcription factor 2)
- TNRC6B (trinucleotide repeat containing adaptor 6B)
- TSR1 (TSR1 ribosome maturation factor)
- TXNL1 (thioredoxin like 1)
- UBE2M (ubiquitin conjugating enzyme E2 M)
- VAC14 (VAC14 component of PIKFYVE complex)
- WDFY3 (WD repeat and FYVE domain containing 3)
- WDR41 (WD repeat domain 41)
- XRCC5 (X-ray repair cross complementing 5)
- ZNF292 (zinc finger protein 292)
